YPT31 (SGD:S000000833)
Organism: Saccharomyces cerevisiae S288C
Type: Gene Ontology causal activity model

Annotated activities:
- YPT31 has GTPase activity [direct assay: PMID 11210571]
- YPT31 acts in exocytosis [mutant phenotype: PMID 9151665]
- YPT31 acts in vesicle-mediated transport [mutant phenotype: PMID 9151665]
- YPT31 acts in early endosome to Golgi transport [genetic interaction: PMID 15537705]
Other statements:
- YPT31 (located in Golgi apparatus) [direct assay: PMID 15537705]
- YPT31 (located in endosome) [direct assay: PMID 15537705]
- YPT31 (located in mitochondrial outer membrane) [high throughput direct assay: PMID 16407407]
- YPT31 (located in mitochondrion) [high throughput direct assay: PMID 24769239]
- YPT31 (located in trans-Golgi network) [direct assay: PMID 26906739]